Pathway figure: MAPK Signaling Pathway in Oral Squamous Cell Carcinoma: Biological Function and Targeted Therapy
Paper: MAPK Signaling Pathway in Oral Squamous Cell Carcinoma: Biological Function and Targeted Therapy. Yuxi Cheng, et al. Cancers (Basel). 2022 Oct;14(19):4625. PMC9563402, F1
Possible Mus musculus genes, matched automatically to the figure's text: ras, Mos, soo, Grb2

Caption: Different MAPKs associate with specific MAPK kinase (MAPKK) and MAPK kinase kinase (MAPKKK) to form a conserved three-stage enzymatic cascade (MAPKKK→MAPKK→MAPK), through which upstream signals are transmitted from MAPK to downstream nuclear transcription factors and cytoskeletal proteins to form a complete MAPK signaling pathway, which finally completes the regulation of cellular physiological activities.
